Reaction: Reduced acceptor + 7-Dehydrodesmosterol <-> Acceptor + 5alpha-Cholesta-7,24-dien-3beta-ol (SABIO-RK)